TGFBR1 KD Mutants in Cancer

Organism: Homo sapiens
Source: Reactome R-HSA-3656532

Parent pathway: Loss of Function of TGFBR1 in Cancer

Mutations in the kinase domain (KD) of TGF-beta receptor 1 (TGFBR1) have been found in Ferguson-Smith tumor i.e. multiple self-healing squamous epithelioma - MSSE (Goudie et al. 2011), breast cancer (Chen et al. 1998), ovarian cancer (Chen et al. 2001) and head-and-neck cancer (Chen et al. 2001). KD mutations reported in MSSE are nonsense and frameshift mutations that cause premature termination of TGFBR1 translation, resulting in truncated receptors that lack substantial portions of the kinase domain, or cause nonsense-mediated decay of mutant transcripts. A splice site KD mutation c.806-2A>C is predicted to result in the skipping of exon 5 and the absence of KD amino acid residues 269-324 from the mutant receptor. The splice site mutant is expressed at the cell surface but unresponsive to TGF-beta stimulation (Goudie et al. 2004).
TGFBR1 KD mutations reported in breast, ovarian and head-and-neck cancer are missense mutations, and it appears that these mutant proteins are partially functional but that their catalytic activity or protein stability is decreased (Chen et al. 1998, Chen et al. 2001a and b). These mutants are not shown.
References, PMID: 11406536, 21358634, 11477574, 9809982

Steps:

1. An anchoring protein ZFYVE9 (SARA) does not recruit SMAD2/3 to TGFB1:TGFBR2:p-TGFBR1 KD Mutants
It is assumed that TGFBR1 kinase domain (KD) mutants found in Ferguson-Smith tumor (multiple self-healing squamous epithelioma, MSSE), which have truncated KD or internal deletions in the KD (Goudie et al. 2011), cannot bind SMAD2 and SMAD3, but this has not been experimentally examined. The interaction with R-SMADs requres the presence of the L45 loop in the TGFBR1 kinase domain (amino acid residues 265-273), which is missing in some of the TGFBR1 KD truncation mutants (Chen et al. 1998). Other kinase domain regions may also be involved in the interaction with SMAD2/3 or the conformation and presentation of the L45 loop.
As TGFBR1 residues phosphorylated by TGFBR2 are upstream of kinase domain (KD) mutations that cause truncations or internal deletions in the TGFBR1 KD (Goudie et al. 2011), it is assumed that TGFBR1 KD mutants can still bind to TGF-beta (TGFB1)-activated TGFBR2 and undergo TGFBR2-mediated phosphorylation, but this has not been experimentally examined.
Failed reaction: it does not take place, and no products form. Normal inputs: TGFB1:TGFBR2:p-TGFBR1 KD Mutants [plasma membrane] + ZFYVE9-1 [early endosome membrane] + SMAD2,3 [cytosol]
Where:
  TGFB1:TGFBR2:p-TGFBR1 KD Mutants = complex of TGFBR2 homodimer, p-TGFBR1 KD Mutants Homodimer, Dimeric TGFB1
  TGFBR2 homodimer = complex of 2 TGFBR2
  p-TGFBR1 KD Mutants Homodimer = complex of 2 p-4S-T185,T186-TGFBR1 KD Mutants
  p-4S-T185,T186-TGFBR1 KD Mutants = any of p-4S,T185,T186-TGFBR1 D269_Q324del, p-4S,T185,T186-TGFBR1 L354Nfs*4, p-4S,T185,T186-TGFBR1 P327Qfs*8, p-4S,T185,T186-TGFBR1 R414*, p-4S,T185,T186-TGFBR1 W242*
  p-4S,T185,T186-TGFBR1 D269_Q324del: with Deletion of residues 269 to 324, O-phospho-L-serine at 165, O-phospho-L-threonine at 185, O-phospho-L-threonine at 186, O-phospho-L-serine at 187, O-phospho-L-serine at 189, O-phospho-L-serine at 191
  p-4S,T185,T186-TGFBR1 L354Nfs*4: with Replacement of residues 354 to 356 by NKQ, O-phospho-L-serine at 165, O-phospho-L-threonine at 185, O-phospho-L-threonine at 186, O-phospho-L-serine at 187, O-phospho-L-serine at 189, O-phospho-L-serine at 191
  p-4S,T185,T186-TGFBR1 P327Qfs*8: with Replacement of residues 327 to 333 by QPLLIEI, O-phospho-L-serine at 165, O-phospho-L-threonine at 185, O-phospho-L-threonine at 186, O-phospho-L-serine at 187, O-phospho-L-serine at 189, O-phospho-L-serine at 191
  p-4S,T185,T186-TGFBR1 R414*: with O-phospho-L-serine at 165, O-phospho-L-threonine at 185, O-phospho-L-threonine at 186, O-phospho-L-serine at 187, O-phospho-L-serine at 189, O-phospho-L-serine at 191
  p-4S,T185,T186-TGFBR1 W242*: with O-phospho-L-serine at 165, O-phospho-L-threonine at 185, O-phospho-L-threonine at 186, O-phospho-L-serine at 187, O-phospho-L-serine at 189, O-phospho-L-serine at 191
  Dimeric TGFB1 = complex of 2 TGFB1
  SMAD2,3 = any of SMAD2, SMAD3
References, PMID: 21358634, 9679059

Genes (6): SMAD2, SMAD3, TGFB1, TGFBR1, TGFBR2, ZFYVE9